Prediction of PR interval prolongation after catheter ablation of incisional atrial tachycardia
Prediction of PR interval prolongation after catheter ablation of incisional atrial tachycardia. Keita Tsukahara, et al. J Cardiol Cases. 2022 Sep;26(3):208-211. PMC9449778, F3

Prediction of a prolonged PR interval after catheter ablation of IAT using a 3D mapping system and electrophysiological findings. Leads V5 are shown with recordings from the HRA, LAS (pacing site for the PR interval prediction in this case), and CS. The arrows indicate the directions of the impulses. The red portions of the arrows indicate the intervals required to calculate the predicted PR. (A) During sinus rhythm, before catheter ablation, the impulses avoid certain obstacles; these obstacles include normal structures (e.g. the inferior vena cava, superior vena cava, and tricuspid valve) and abnormal structures (e.g. the postoperative incision and scars associated with an underlying cardiac disease). Pathway A: the impulse travels from the sinus node to the AV node in the shortest time. Pathway B: the impulse is expected to travel from the sinus node to the AV node after ablation. Pathway C: the pathway concealed by impulses through pathways A and B. If this pathway travels to the AV node at a speed faster than that of pathway B, the PR interval after the ablation will be shorter than the expected PR interval. If this pathway travels to the AV node at a speed slower than that of pathway B, the PR interval after the ablation will be the same as the expected PR interval. Impulses in pathway A collide with the wavefronts in pathways B and C. The time from the onset of the P wave to the peak of the QRS wave was 240 ms before catheter ablation. The conduction time from the HRA to the mapping catheter during sinus rhythm was 85 ms. (B) Impulses paced from the mapping catheter. The time from the mapping catheter to the peak of the QRS wave under pacing was 198 ms. (C) Conduction of impulses during sinus rhythm after ablation. The time from the onset of the P wave to the peak of the QRS wave was 280 ms after catheter ablation; this was similar to the expected PR interval (85 + 198 ms).AV, atrioventricular; CS, coronary sinus; 3D, three dimensional; HRA, high right atrium; IAT, incisional atrial tachycardia; LAS, low posterior atrial septum.
